Drug: Radafaxine hydrochloride (USAN)
KEGG drug D05692

[Properties]
* Formula: C13H18ClNO2. HCl
* Exact mass: 291.0793
* Mol weight: 292.20

[Efficacy]
* Antianxiety, Antidepressant, Noradrenaline and dopamine reuptake inhibitor

[Targets]
* SLC6A2 (NAT1)
* SLC6A3 (DAT1)

[Pathways of the targets]
* Synaptic vesicle cycle (hsa04721)
* Dopaminergic synapse (hsa04728)

[Class]
* Neuropsychiatric agent
* DG03059  Noradrenalin and dopamine reuptake inhibitor (NDRI)

[Classification]
* Drug groups > Neuropsychiatric agent > DG03059  Noradrenalin and dopamine reuptake inhibitor (NDRI)
* Target-based classification of drugs > Transporters > Solute carrier family > SLC6 > SLC6A2 (NAT1)
* Target-based classification of drugs > Transporters > Solute carrier family > SLC6 > SLC6A3 (DAT1)

[Cross-references]
* CAS: 106083-71-0
* PubChem: 47207353
* LigandBox: D05692
